MNXR116921: reaction in the MetaNetX namespace

Reaction: 1-(methylsulfanyl)-7-aci-nitroheptane + an oxidized flavin + H2O = (E)-7-(methylsulfanyl)heptanal oxime + a reduced flavin + O2
Not balanced or not checked.
Compounds:
- 1-(methylsulfanyl)-7-aci-nitroheptane (MNXM1105005; metacycM:CPD-12398), C8H17NO2S, charge 0, SMILES CSCCCCCC/C=[N+](\[O-])O
- an oxidized flavin (MNXM729100; chebi:60531), C12H8N4O2*, charge -1, SMILES [*]N1C2=CC(C)=C(C)C=C2N=C2C(=O)[N-]C(=O)N=C21
- H2O (WATER; mnx:WATER), H2O, charge 0, SMILES [H]O[H]
- (E)-7-(methylsulfanyl)heptanal oxime (MNXM3520; chebi:134683), C8H17NOS, charge 0, SMILES CSCCCCCC/C=N/O
- a reduced flavin (MNXM728238; chebi:62787), C12H11N4O2*, charge 0, SMILES [*]N1C2=CC(C)=C(C)C=C2NC2=C1NC(=O)NC2=O
- O2 (MNXM735438; chebi:15379), O2, charge 0, SMILES O=O

The same reaction in each source database:
- MetaCyc RXN-11417: (E)-7-(methyltsulfanyl)heptanal oxime + dioxygen + a reduced [NADPH-hemoprotein reductase] => 1-(methylsulfanyl)-7-aci-nitroheptane + H2O + an oxidized [NADPH-hemoprotein reductase]
